A KEGG organism pathway
Organism: Homo sapiens (human) (Eukaryotes > Animals > Mammals > Primates)

Genes:
  BIVM-ERCC5 (100533467): BIVM-ERCC5 readthrough [K10846]
  CDK7 (1022): cyclin dependent kinase 7 [K02202; EC 2.7.11.22, 2.7.11.23]
  CETN2 (1069): centrin 2 [K10840]
  POLD3 (10714): DNA polymerase delta 3, accessory subunit [K03504]
  ERCC8 (1161): ERCC excision repair 8, CSA ubiquitin ligase complex subunit [K10570]
  DDB1 (1642): damage specific DNA binding protein 1 [K10610]
  DDB2 (1643): damage specific DNA binding protein 2 [K10140]
  ERCC1 (2067): ERCC excision repair 1, endonuclease non-catalytic subunit [K10849]
  ERCC2 (2068): ERCC excision repair 2, TFIIH core complex helicase subunit [K10844; EC 5.6.2.3]
  ERCC3 (2071): ERCC excision repair 3, TFIIH core complex helicase subunit [K10843; EC 5.6.2.4]
  ERCC4 (2072): ERCC excision repair 4, endonuclease catalytic subunit [K10848; EC 3.1.-.-]
  ERCC5 (2073): ERCC excision repair 5, endonuclease [K10846]
  ERCC6 (2074): ERCC excision repair 6, chromatin remodeling factor [K10841]
  POLR2J2 (246721): RNA polymerase II subunit J2 [K03008]
  GTF2H1 (2965): general transcription factor IIH subunit 1 [K03141]
  GTF2H2 (2966): general transcription factor IIH subunit 2 [K03142]
  GTF2H3 (2967): general transcription factor IIH subunit 3 [K03143]
  GTF2H4 (2968): general transcription factor IIH subunit 4 [K03144]
  RPA4 (29935): replication protein A4 [K10741]
  LIG1 (3978): DNA ligase 1 [K10747; EC 6.5.1.1, 6.5.1.6, 6.5.1.7]
  GTF2H5 (404672): general transcription factor IIH subunit 5 [K10845]
  MNAT1 (4331): MNAT1 component of CDK activating kinase [K10842]
  PCNA (5111): proliferating cell nuclear antigen [K04802]
  POLE3 (54107): DNA polymerase epsilon 3, accessory subunit [K02326; EC 2.7.7.7]
  POLD1 (5424): DNA polymerase delta 1, catalytic subunit [K02327; EC 2.7.7.7]
  POLD2 (5425): DNA polymerase delta 2, accessory subunit [K02328]
  POLE (5426): DNA polymerase epsilon, catalytic subunit [K02324; EC 2.7.7.7]
  POLE2 (5427): DNA polymerase epsilon 2, accessory subunit [K02325; EC 2.7.7.7]
  POLR2A (5430): RNA polymerase II subunit A [K03006; EC 2.7.7.6]
  POLR2B (5431): RNA polymerase II subunit B [K03010; EC 2.7.7.6]
  POLR2C (5432): RNA polymerase II subunit C [K03011]
  POLR2D (5433): RNA polymerase II subunit D [K03012]
  POLR2E (5434): RNA polymerase II, I and III subunit E [K03013]
  POLR2F (5435): RNA polymerase II, I and III subunit F [K03014]
  POLR2G (5436): RNA polymerase II subunit G [K03015]
  POLR2H (5437): RNA polymerase II, I and III subunit H [K03016]
  POLR2I (5438): RNA polymerase II subunit I [K03017]
  POLR2J (5439): RNA polymerase II subunit J [K03008]
  POLR2K (5440): RNA polymerase II, I and III subunit K [K03009]
  POLR2L (5441): RNA polymerase II, I and III subunit L [K03007]
  POLR2J3 (548644): RNA polymerase II subunit J3 [K03008]
  POLE4 (56655): DNA polymerase epsilon 4, accessory subunit [K03506; EC 2.7.7.7]
  UVSSA (57654): UV stimulated scaffold protein A [K23720]
  POLD4 (57804): DNA polymerase delta 4, accessory subunit [K03505]
  RAD23A (5886): RAD23 nucleotide excision repair protein A [K10839]
  RAD23B (5887): RAD23 nucleotide excision repair protein B [K10839]
  RFC1 (5981): replication factor C subunit 1 [K10754]
  RFC2 (5982): replication factor C subunit 2 [K10755]
  RFC3 (5983): replication factor C subunit 3 [K10756]
  RFC4 (5984): replication factor C subunit 4 [K10755]
  RFC5 (5985): replication factor C subunit 5 [K10756]
  RPA1 (6117): replication protein A1 [K07466]
  RPA2 (6118): replication protein A2 [K10739]
  RPA3 (6119): replication protein A3 [K10740]
  GTF2H2C (728340): GTF2H2 family member C [K03142]
  GTF2H2C_2 (730394): GTF2H2 family member C, copy 2 [K03142]
  XPA (7507): XPA, DNA damage recognition and repair factor [K10847]
  XPC (7508): XPC complex subunit, DNA damage recognition and repair factor [K10838]
  POLR2M (81488): RNA polymerase II subunit M [K21987]
  CUL4B (8450): cullin 4B [K10609]
  CUL4A (8451): cullin 4A [K10609]
  CCNH (902): cyclin H [K06634]
  RBX1 (9978): ring-box 1 [K03868; EC 2.3.2.32]

Name of this pathway: Nucleotide excision repair - Homo sapiens (human)
KEGG pathway hsa03420
Class: Genetic Information Processing > Replication and repair

Nucleotide excision repair (NER) is a mechanism to recognize and repair bulky DNA damage caused by compounds, environmental carcinogens, and exposure to UV-light. In humans hereditary defects in the NER pathway are linked to at least three diseases: xeroderma pigmentosum (XP), Cockayne syndrome (CS), and trichothiodystrophy (TTD). The repair of damaged DNA involves at least 30 polypeptides within two different sub-pathways of NER known as transcription-coupled repair (TCR-NER) and global genome repair (GGR-NER). TCR refers to the expedited repair of lesions located in the actively transcribed strand of genes by RNA polymerase II (RNAP II). In GGR-NER the first step of damage recognition involves XPC-hHR23B complex together with XPE complex (in prokaryotes, uvrAB complex). The following steps of GGR-NER and TCR-NER are similar.

Diseases:
  Cockayne syndrome (H00076)
  Disorders of nucleotide excision repair (H00403)
  Xeroderma pigmentosum (H01428)
  Ataxia-telangiectasia-like syndrome (H02014)
  UV-sensitive syndrome (H02131)
  IMAGE-I syndrome (H02369)
  FILS syndrome (H02370)

Related pathways:
  RNA polymerase; Ubiquitin mediated proteolysis

References:
  Sugasawa K. [Molecular mechanism of mammalian nucleotide excision repair] Japanese Tanpakushitsu Kakusan Koso 46:893-901 (2001)
  Nakatsu Y. [Transcription-coupled repair and Cockayne syndrome] Japanese Tanpakushitsu Kakusan Koso 46:908-15 (2001)
  Nakagawa N et al. [Structure and function of DNA repair enzyme UvrB from Thermus thermophilus HB8] Japanese Tanpakushitsu Kakusan Koso 46:968-75 (2001)
  Kraemer KH et al. Xeroderma pigmentosum, trichothiodystrophy and Cockayne syndrome: a complex genotype-phenotype relationship. Neuroscience 145:1388-96 (2007) doi:10.1016/j.neuroscience.2006.12.020
  Saldivar JS et al. Nucleotide excision repair pathway review I: implications in ovarian cancer and platinum sensitivity. Gynecol Oncol 107:S56-71 (2007) doi:10.1016/j.ygyno.2007.07.043
  Sugasawa K. [DNA repair pathways involving Cul4A ubiquitin ligases] Japanese Tanpakushitsu Kakusan Koso 51:1339-44 (2006)
  Ito S et al. [Cross-talk between DNA repair and transcription: molecular mechanism and disorders] Japanese Tanpakushitsu Kakusan Koso 52:1823-31 (2007)
